Relations of Homo sapiens SUGT1P1 in Comparative Toxicogenomics Database, through Pathway Commons

SUGT1P1 is affected by 17beta-estradiol [PMID 31614463]; Arsenic [PMID 25304211]; S-(1,2-dichlorovinyl)-L-cysteine [PMID 35811015]; aflatoxin B1 [PMID 27153756]; gold molecular entity [PMID 34973136]; lipopolysaccharide [PMID 35811015]; valproic acid [PMID 29154799].